Organisms with evidence: Panax ginseng, Kalanchoe daigremontiana, Solanum lycopersicum, Bruguiera gymnorhiza, Rhizophora stylosa, Avena strigosa, Kandelia candel, Gentiana straminea, Medicago truncatula, Arabidopsis thaliana, Glycyrrhiza glabra, Catharanthus roseus, Vitis vinifera
Source: MetaCyc

Reactions in order:
1. (3S)-2,3-epoxy-2,3-dihydrosqualene + H2O => dammarenediol II (EC 4.2.1.125)
   enzyme: dammarenediol-II synthase [Panax ginseng], encoded by PNA (Q08IT1)
2. dammarenediol II + a reduced [NADPH-hemoprotein reductase] + oxygen => (20S)-protopanaxadiol + an oxidized [NADPH-hemoprotein reductase] + H2O (EC 1.14.14.120)
   enzyme: dammarenediol 12-hydroxylase [Panax ginseng], encoded by CYP716A47 (H2DH16)
3. UDP-α-D-glucose + (20S)-protopanaxadiol => ginsenoside C-K + UDP + H+ (EC 2.4.1.363)
   enzyme: protopanaxadiol 20-O-glucosyltransferase [Panax ginseng], encoded by UGT71A27 (A0A0A7HB61), UGTPg101 (A0A0K0PVM5)
4. UDP-α-D-glucose + ginsenoside C-K => ginsenoside F2 + UDP + H+ (EC 2.4.1.364)
   enzyme: ginsenoside C-K 3-O-glucosyltransferase [Panax ginseng], encoded by UGT74AE2 (A0A0A6ZFR4)
5. UDP-α-D-glucose + ginsenoside F2 => ginsenoside Rd + UDP + H+ (EC 2.4.1.365)
   enzyme: ginsenoside F2 2′′-O-glucosyltransferase [Panax ginseng], encoded by UGT94Q2 (A0A0A6ZFY4)
6. UDP-α-D-glucose + ginsenoside Rd => H+ + ginsenoside Rb1 + UDP (EC 2.4.1.314)
   enzyme: UDPG:ginsenoside Rd glucosyltransferase, gene not recorded; activated by Ca2+, Mn2+, Cu2+, Mg2+; inhibited by Hg2+, Zn2+, Fe2+, Co2+
7. (20S)-protopanaxadiol + oxygen + a reduced [NADPH-hemoprotein reductase] => protopanaxatriol + an oxidized [NADPH-hemoprotein reductase] + H2O (EC 1.14.14.121)
   enzyme: protopanaxadiol 6-hydroxylase [Panax ginseng], encoded by CYP716A53v2 (I7CT85)
   follows step 2
8. UDP-α-D-glucose + protopanaxatriol => ginsenoside F1 + UDP + H+ (EC 2.4.1.363)
   enzyme: protopanaxatriol 20-O-glucosyltransferase [Panax ginseng], encoded by UGT71A27 (A0A0A7HB61), UGTPg101 (A0A0K0PVM5)
9. UDP-α-D-glucose + ginsenoside F1 => ginsenoside Rg1 + UDP + H+ (EC 2.4.1.367, 2.4.1.366)
   enzyme: ginsenoside F1 6-O-glucosyltransferase [Panax ginseng], encoded by UGTPg100 (A0A0K0PVW1), UGTPg101 (A0A0K0PVM5)
10. UDP-α-D-glucose + protopanaxatriol => ginsenoside Rh1 + UDP + H+ (EC 2.4.1.367)
   enzyme: protopanaxatriol 6-O-glucosyltransferase [Panax ginseng], encoded by UGTPg100 (A0A0K0PVW1)
   follows step 7
11. ginsenoside Rh1 + dTDP-β-L-rhamnose => ginsenoside Rg2 + dTDP + H+ (EC 2.4.1.-)
   no enzyme is linked to this step in the database
12. (3S)-2,3-epoxy-2,3-dihydrosqualene => β-amyrin (EC 5.4.99.39)
   enzyme: β-amyrin synthase [Kalanchoe daigremontiana], encoded by TAS (E2IUA6), FRS (E2IUA8), GLS (E2IUA7)
   enzyme: β-amyrin synthase [Solanum lycopersicum], encoded by TTS1 (E7DN63), TTS2 (E7DN64)
   enzyme: β-amyrin synthase, gene not recorded
   enzyme: β-amyrin synthase [Bruguiera gymnorhiza], encoded by BgbAS (A8CDT2)
   enzyme: β-amyrin synthase [Rhizophora stylosa], encoded by RsM2 (A8C981), RsM1 (A8C980)
   enzyme: β-amyrin synthase [Panax ginseng], encoded by OSCPNY1 (O82140)
   enzyme: β-amyrin synthase [Avena strigosa], encoded by SAD1 (Q93WU1)
   enzyme: β-amyrin synthase [Kandelia candel], encoded by KcMS (Q05K37)
   enzyme: β-amyrin synthase [Gentiana straminea], encoded by AS1 (C1K2M2)
   enzyme: β-amyrin synthase [Medicago truncatula], encoded by bas1 (Q8GSL7)
   enzyme: beta-amyrin synthase [Arabidopsis thaliana], encoded by LUP1, LUP2
   enzyme: beta-amyrin synthase [Glycyrrhiza glabra], encoded by bAS1
   enzyme: beta-amyrin synthase [Catharanthus roseus], encoded by AS (I1Z9G0)
13. β-amyrin + 3 reduced [NADPH-hemoprotein reductase] + 3 oxygen => oleanolate + 3 oxidized [NADPH-hemoprotein reductase] + 4 H2O + H+ (EC 1.14.14.126)
   enzyme: β-amyrin 28-oxidase [Vitis vinifera], encoded by CYP716A17 (VITISV_041935)
   enzyme: β-amyrin 28-monooxygenase [Medicago truncatula], encoded by CYP716A12 (MTR_8g100135)
   enzyme: β-amyrin 28-monooxygenase [Panax ginseng], encoded by CYP716A52v2 (I7C6E8)
   enzyme: β-amyrin 28-monooxygenase [Vitis vinifera], encoded by CYP716A15 (VIT_11s0065g00130)
   enzyme: β-amyrin 28-monooxygenase [Catharanthus roseus], encoded by CYP716AL1 (I1TEM3)
14. UDP-α-D-glucose + oleanolate => oleanolate 3-O-β-D-glucoside + UDP + H+ (EC 2.4.1.368)
   no enzyme is linked to this step in the database
15. oleanolate 3-O-β-D-glucoside => ginsenoside Ro
   no enzyme is linked to this step in the database
16. UDP-α-D-glucose + (20S)-protopanaxadiol => (20S)-ginsenoside Rh2 + UDP + H+ (EC 2.4.1.364)
   enzyme: protopanaxadiol 3-O-glucosyltransferase [Panax ginseng], encoded by UGT74AE2 (A0A0A6ZFR4)
   follows step 2
17. UDP-α-D-glucose + (20S)-ginsenoside Rh2 => (20S)-ginsenoside Rg3 + UDP + H+ (EC 2.4.1.365)
   enzyme: (20S)-ginsenoside Rh2 2′′-O-glucosyltransferase [Panax ginseng], encoded by UGT94Q2 (A0A0A6ZFY4)

Genes (30): PNA, CYP716A47, UGT71A27, UGTPg101, UGT74AE2, UGT94Q2, CYP716A53v2, UGTPg100, TAS, TTS1, BgbAS, RsM2, OSCPNY1, FRS, SAD1, KcMS, GLS, AS1, bas1, TTS2, RsM1, LUP1, LUP2, bAS1, AS, CYP716A17, CYP716A12, CYP716A52v2, CYP716A15, CYP716AL1

Pathway name: ginsenosides biosynthesis

Identifier: PWY-5672
Synonyms: ginseng biosynthesis
Pathway class: Triterpenoid Biosynthesis
Linked pathways: (3S)-2,3-epoxy-2,3-dihydrosqualene -> epoxysqualene biosynthesis
Expected taxonomic range: Apiales
Expected taxonomic range: Apiales
